MIBiG BGC0001322: lycosantalonol, β-phellandrene

Organism: Solanum lycopersicum (NCBI taxon 4081)
Biosynthetic class: terpene
Locus: KC807995.1
Annotation: completeness unknown, quality questionable.

Compounds
lycosantalonol: C20H32O2, 304.2402 Da; SMILES CC(=CCCC(C)(C(=O)CC[C@@]1(C2CC3C1(C3C2)C)C)O)C; structure evidence: Mass spectrometry [doi:10.1371/journal.pone.0119302]; database ids pubchem:101900499
β-phellandrene: also called p-Mentha-1(7), 3-Isopropyl-6-methylenecyclohex-1-ene, 2-diene, 2-p-Menthadiene; C10H16, 136.1250 Da; class Monoterpenoid; SMILES CC(C)C1CCC(=C)C=C1; structure evidence: Mass spectrometry [doi:10.1073/pnas.0904113106]; database ids pubchem:11142, chebi:48741, chembl:CHEMBL444254

Genes, in cluster order
AGK82806.1 (746 aa, - strand): alcohol oxidase
AGK82800.1 (792 aa, + strand): terpene synthase 21. predicted role: biosynthetic; domains Terpene_synth, Terpene_synth_C
AGK82807.1 (506 aa, - strand): cytochrome P450-1. predicted role: biosynthetic, additional; domains p450
AGK82801.1 (314 aa, + strand): cis-prenyl transferase 2
AGK82808.1 (778 aa, - strand): terpene synthase 20. predicted role: biosynthetic; domains Terpene_synth, Terpene_synth_C
pseudo49437_51033 (157 aa, + strand)
AGK82809.1 (778 aa, - strand): terpene synthase 19. predicted role: biosynthetic; domains Terpene_synth, Terpene_synth_C
AGK82810.1 (303 aa, + strand): cis-prenyl transferase 1
AGK82802.1 (773 aa, + strand): terpene synthase 41. predicted role: biosynthetic; domains Terpene_synth, Terpene_synth_C
pseudo94131_96140 (169 aa, - strand)
AGK82803.1 (771 aa, + strand): terpene synthase 18. predicted role: biosynthetic; domains Terpene_synth, Terpene_synth_C
pseudo106205_112773 (507 aa, + strand). predicted role: biosynthetic, additional; domains p450
pseudo113171_113938 (103 aa, + strand)
AGK82804.1 (447 aa, + strand): alcohol acyltransferase 2. predicted role: biosynthetic, additional; domains Transferase
AGK82805.1 (442 aa, + strand): alcohol acyltransferase 3. predicted role: biosynthetic, additional; domains Transferase

Enzyme order: AGK82810.1 -> AGK82808.1 => β-phellandrene [doi:10.1073/pnas.0904113106]

References: PMID 23757397, doi:10.1073/pnas.0904113106, doi:10.1371/journal.pone.0119302